gluconeogenesis (part 2 of 2)

Organism: Homo sapiens
Source: HumanCyc 17.1

Steps (part 2 of 2):
9. D-glyceraldehyde 3-phosphate <=> dihydroxyacetone phosphate (EC 5.3.1.1; TRIOSEPISOMERIZATION-RXN)
   enzyme: triosephosphate isomerase, encoded by TPI1; evidence: experimental, PMID 999838. Note: Triosephosphate isomerase 1 (TPI1) is a housekeeping enzyme expressed in all tissues which rapidly maintains equilibrium levels of triosephosphates by catalyzing the interconversion of dihydroxyacetone phosphate and glyceraldehyde-3-phosphate [PMID 2925688][PMID 2579079]. This is a critical enzyme in glycolysis, gluconeogenesis and the degradation of sucrose or fructose [PMID 999838]. Mutations in TPI1 are the cause of triosephosphate isomerase deficiency and lead to hemolytic anemia, neuromuscular disorders, cardiomyopathy, neurodegeneration and death of homozygous individuals within the first five years [PMID 14242501]. This represents the most severe genetic defect of glycolysis and many human mutations have been characterized (OMIM:190450). This cytosolic enzyme is active as a homodimer; the monomer is inactive and the most prevalent human mutations result in failure of the dimer to remain associated due to mutations encoding changes to amino acids at the dimer interface [PMID 18562316]. While no treatment for TPI1 deficiency currently exists, a single patient study using enzyme replacement therapy demonstrated a reduction in hemolysis with a very short half-life (<24hrs) [PMID 10209987]. It has been postulated that the neurodegenerative effects of homozygous mutations are due to a progressive protein misfolding disease [PMID 12023819]. Proteomic analysis of nitrosylated proteins in Alzheimer's disease brains identified triosephosphate isomerase 1 as a target of increased tyrosine nitrosylation [PMID 12787059]. In vitro studies have shown that amyloid β-peptide induced nitro-oxidative damage increases nitrosylation of TIP and that this protein modification leads to β-sheet aggregates and induces tau paired helical filament formation [PMID 19251756].
10. dihydroxyacetone phosphate + D-glyceraldehyde 3-phosphate <=> fructose-1,6-bisphosphate (EC 4.1.2.13; F16ALDOLASE-RXN)
   enzyme: fructose-bisphosphate aldolase, encoded by ALDOB; evidence: experimental, PMID 2469152. Note: The human fructose bisphosphate aldolase A, B and C genes encode enzymes that catalyze the cleavage of fructose-1,6-bisphosphate into dihydroxyacetone phosphate and glyceraldehyde-3-phosphate in glycolysis, the condensation of dihydroxyacetone phosphate and glyceraldehyde-3-phosphate to fructose-1,6-bisphosphate in gluconeogenesis, and fructose-1-phosphate into dihydroxyacetone phosphate and glyceraldehyde in fructose metabolism [PMID 2649152]. The human enzymes, fructose-bisphosphate aldolase A, fructose-bisphosphate aldolase B and fructose-bisphosphate aldolase C are members of the type I aldolase family which utilize a reaction mechanism involving the formation of a covalent Shiff base intermediate between the sugar and enzyme [PMID 10504235]. The type II aldolases are more prevalent in prokaryotes and required cationic metal cofactors to complex with substrate in the active site. These enzymes have been studied as targets for interfering with glycolysis in Trypanosomes, as this is the only source of energy for this parasite when present in human blood [PMID 16632348, 19748525]. All three isomers are functional in the cytosol as homotetramers, but exhibit distinct developmental and tissue specific expression patterns; aldolase A is expressed in muscle and red blood cells, aldolase B in liver, kidney and small intestine, and aldolase C in brain, smooth muscle and neuronal tissue. These enzymes arose from a common ancestral gene; the family expanded by gene duplications, aldolase B diverged first with aldolase A being the most distantly related [PMID 3391172]. There is some indication that these enzymes can translocate to the nucleus as a likely regulatory mechanism to rapidly control cytosolic levels of hexose sugars [PMID 19081846]. Aldolase B is primarily expressed in liver, kidney and small intestine where it catalyzes the cleavage of fructose-1,6-bisphosphate and fructose 1-phosphate equally well. Defects in the ALDOB gene cause heriditary fructose intolerance [PMID 3383242], which can be ameliorated by removing fructose from the post-weaning diet, by becomes life threatening if dietary restrictions are not adhered to immediately [PMID 20033295]. Later in life a dramatic aversion to sweets and fruit develops which oftens leads to a diagnosis.
   enzyme: fructose-bisphosphate aldolase, encoded by ALDOA; evidence: experimental, PMID 2649152. Note: The human fructose bisphosphate aldolase A, B and C genes encode enzymes that catalyze the cleavage of fructose-1,6-bisphosphate into dihydroxyacetone phosphate and glyceraldehyde-3-phosphate in glycolysis, the condensation of dihydroxyacetone phosphate and glyceraldehyde-3-phosphate to fructose-1,6-bisphosphate in gluconeogenesis, and fructose-1-phosphate into dihydroxyacetone phosphate and glyceraldehyde in fructose metabolism [PMID 2649152]. The human enzymes, fructose-bisphosphate aldolase A, fructose-bisphosphate aldolase B and fructose-bisphosphate aldolase C are members of the type I aldolase family which utilize a reaction mechanism involving the formation of a covalent Shiff base intermediate between the sugar and enzyme [PMID 10504235]. The type II aldolases are more prevalent in prokaryotes and required cationic metal cofactors to complex with substrate in the active site. These enzymes have been studied as targets for interfering with glycolysis in Trypanosomes, as this is the only source of energy for this parasite when present in human blood [PMID 16632348, 19748525]. All three isomers are functional in the cytosol as homotetramers, but exhibit distinct developmental and tissue specific expression patterns; aldolase A is expressed in muscle and red blood cells, aldolase B in liver, kidney and small intestine, and aldolase C in brain, smooth muscle and neuronal tissue. These enzymes arose from a common ancestral gene; the family expanded by gene duplications, aldolase B diverged first with aldolase A being the most distantly related [PMID 3391172]. There is some indication that these enzymes can translocate to the nucleus as a likely regulatory mechanism to rapidly control cytosolic levels of hexose sugars [PMID 19081846]. Aldolase A (muscle aldolase) is expressed in muscle and erythrocytes and human mutations have been identified resulting in myopathy and hemolytic anemia [PMID 8598869]. This deficiency is well characterized and recognized as glycogen storage disease type 12 (OMIM: 611881). Aldolase A is highly abundant in muscle (comprising up to 5% of muscle protein) and mutations can result in a rare rhabdomyolytis causing degradation of the muscle and kidney failure [PMID 2825199].
   enzyme: fructose-bisphosphate aldolase, encoded by ALDOC; evidence: experimental, PMID 4982047. Note: The human fructose bisphosphate aldolase A, B and C genes encode enzymes that catalyze the cleavage of fructose-1,6-bisphosphate into dihydroxyacetone phosphate and glyceraldehyde-3-phosphate in glycolysis, the condensation of dihydroxyacetone phosphate and glyceraldehyde-3-phosphate to fructose-1,6-bisphosphate in gluconeogenesis, and fructose-1-phosphate into dihydroxyacetone phosphate and glyceraldehyde in fructose metabolism [PMID 2649152]. The human enzymes, fructose-bisphosphate aldolase A, fructose-bisphosphate aldolase B and fructose-bisphosphate aldolase C are members of the type I aldolase family which utilize a reaction mechanism involving the formation of a covalent Shiff base intermediate between the sugar and enzyme [PMID 10504235]. The type II aldolases are more prevalent in prokaryotes and required cationic metal cofactors to complex with substrate in the active site. These enzymes have been studied as targets for interfering with glycolysis in Trypanosomes, as this is the only source of energy for this parasite when present in human blood [PMID 16632348, 19748525]. All three isomers are functional in the cytosol as homotetramers, but exhibit distinct developmental and tissue specific expression patterns; aldolase A is expressed in muscle and red blood cells, aldolase B in liver, kidney and small intestine, and aldolase C in brain, smooth muscle and neuronal tissue. These enzymes arose from a common ancestral gene; the family expanded by gene duplications, aldolase B diverged first with aldolase A being the most distantly related [PMID 3391172]. There is some indication that these enzymes can translocate to the nucleus as a likely regulatory mechanism to rapidly control cytosolic levels of hexose sugars [PMID 19081846]. Aldolase C is 15 fold less efficient than aldolase B at cleavage of fructose 1-phosphate, equally efficient at cleavage of fructose-1,6-bisphosphate and 10 fold more efficient at the step of fructose-1,6-bisphosphate synthesis [PMID 4982047]. Aldolase C exhibits a developmentally regulated expression pattern and interaction with other proteins involved in neural development, which has led to the speculation that aldolase C may have a neuroprotective role [PMID 17510913].
   follows step 8
11. H2O + fructose-1,6-bisphosphate => phosphate + D-fructose 6-phosphate (EC 3.1.3.11; F16BDEPHOS-RXN)
   enzyme: fructose-1,6-bisphosphatase, encoded by FBP2; evidence: experimental, PMID 9678974. Note: The gluconeogenic enzyme fructose-1,6-bisphosphatase catalyzes the dephosphorylation of D-fructose 1,6-bisphosphate to D-fructose 6-phosphate in gluconeogenesis [PMID 8387495]. There are two isoforms of the enzyme, fructose-1,6-bisphosphatase 1 and the muscle form fructose-1,6-bisphosphatase 2 [PMID 9678974]. Sequence comparisons between the isoforms revealed that all amino acids thought to be in contact with substrate and regulatory molecules or metal ions are conserved with one exception, though the human muscle isoform has more homology with the mouse intestine fructose-1,6-bisphosphatase than with the mammalian liver isoform [PMID 9678974]. Experiments in fetal mouse liver have demonstrated that the expression and activity of the enzyme is regulated by cAMP, and is directly correlated with cAMP levels [PMID 6209265]. Fructose-1,6-bisphosphatase gene expression is negatively regulated by insulin in the liver and upregulated by vitamin D3 in leukocytes [PMID 8387495][PMID 2842796]. β-D-fructose 2,6-bisphosphate is an inhibitor of the enzyme as it competes with the substrate at the active site and may have synergistic effects with AMP, an allosteric inhibitor [PMID 7809062].
   enzyme: fructose-1,6-bisphosphatase, encoded by FBP1; evidence: experimental, PMID 8387495. Note: The gluconeogenic enzyme fructose-1,6-bisphosphatase catalyzes the dephosphorylation of D-fructose 1,6-bisphosphate to D-fructose 6-phosphate in gluconeogenesis [PMID 8387495]. There are two isoforms of the enzyme, fructose-1,6-bisphosphatase 1 and the muscle form fructose-1,6-bisphosphatase 2. Sequence comparisons between the isoforms revealed that all amino acids thought to be in contact with substrate and regulatory molecules or metal ions are conserved with one exception, though the human muscle isoform has more homology with the mouse intestine fructose-1,6-bisphosphatase than with the mammalian liver isoform [PMID 9678974]. Experiments in fetal mouse liver have demonstrated that the expression and activity of the enzyme is regulated by cAMP, and is directly correlated with cAMP levels [PMID 6209265]. Fructose-1,6-bisphosphatase gene expression is negatively regulated by insulin in the liver and upregulated by vitamin D3 in leukocytes [PMID 8387495][PMID 2842796]. β-D-fructose 2,6-bisphosphate is an inhibitor of the enzyme as it competes with the substrate at the active site and may have synergistic effects with AMP, an allosteric inhibitor [PMID 7809062]. Fructose-1,6-bisphosphatase deficiency is an autosomal recessive disorder affecting the liver which causes potentially fatal hypoglycemia and metabolic acidosis in young children [PMID 12126934].
12. D-fructose 6-phosphate => D-glucose-6-phosphate (EC 5.3.1.9; RXN-13720)
   enzyme: glucose-6-phosphate isomerase, encoded by GPI; evidence: experimental, PMID 819039. Note: Glucose-6-phosphate isomerase is a dimeric enzyme that can function in both glycolysis and gluconeogenesis catalyzing a reversible aldose-ketose isomerization [PMID 12573240]. The enzyme can also act as a cytokine in tumorigenesis and can function as both an angiogenic and neurotrophic factor [PMID 11004567]. The enzyme has more than 90% homology with neuroleukin, a T cell secreted lymphokine that can activate antibody secreting plasma cells [PMID 3020690]. Glucose-6-phosphate isomerase deficiency is an autosomal recessive genetic disorder characterized by non-spherocytic hemolytic anaemia of varying severity [PMID 7435496]. It the second most frequent enzyme defect in glycolysis, sometimes associated with neurological impairment [PMID 10916680].
13. H2O + D-glucose-6-phosphate => D-glucose + phosphate (EC 3.1.3.9; RXN66-526)
   enzyme: glucose-6-phosphatase, encoded by G6PC1; located in endoplasmic reticulum lumen; evidence: experimental, PMID 8211187. Note: Glucose-6-phosphatase (G6Pase) is an integral membrane protein of the endoplasmic reticulum that catalyzes the hydrolysis of D-glucose 6-phosphate to D-glucose and orthophosphate [PMID 12093795]. There are three known isoforms of the enzyme glucose-6-phosphatase, glucose-6-phosphatase 2 and glucose-6-phosphatase 3. It is a key enzyme in glucose homeostasis, functioning in both gluconeogenesis and glycogenolysis. Studies of G6Pase in the primary gluconeogenic tissue of liver and kidney revealed that G6Pase forms a complex with the glucose-6-phosphate transporter and their activities are tightly coupled [PMID 8640227]. Defects in the glucose-6-phosphate transporter causes glycogen storage disease type 1b [PMID 10026167]. Defects in the enzyme cause glycogen storage disease type Ia (von Gierke disease) [PMID 8211187][PMID 11739393].
   enzyme: glucose-6-phosphatase, encoded by G6PC3; evidence: experimental, PMID 12965222. Note: Glucose-6-phosphatase is an integral membrane protein of the endoplasmic reticulum that catalyzes the hydrolysis of D-glucose 6-phosphate to D-glucose and orthophosphate [PMID 12093795]. There are three known isoforms of the enzyme glucose-6-phosphatase, glucose-6-phosphatase 2 and glucose-6-phosphatase 3. It is a key enzyme in glucose homeostasis, functioning in both gluconeogenesis and glycogenolysis. This isoform of glucose-6-phosphatase (G6PC3) is ubiquitiously expressed in a variety of tissues. Human brain G6PC3 protein was able to hydrolyse glucose 6-phosphate in transfected Chinese hamster ovary cells [PMID 12965222]. Mutations in G6PC3 causes severe congenital neutropenia characterized by a lack of mature neutrophils resulting in persistent severe bacterial infections [PMID 19118303].
   enzyme: glucose-6-phosphatase, encoded by G6PC2; evidence: experimental, PMID 14722102. Note: Glucose-6-phosphatase is an integral membrane protein of the endoplasmic reticulum that catalyzes the hydrolysis of D-glucose 6-phosphate to D-glucose and orthophosphate [PMID 12093795]. There are three known isoforms of the enzyme glucose-6-phosphatase, glucose-6-phosphatase 2 and glucose-6-phosphatase 3. It is a key enzyme in glucose homeostasis, functioning in both gluconeogenesis and glycogenolysis. This isoform is expressed in islet cells of the pancreas and to a lower extent in the testis [PMID 10078553]. Polymorphisms in G6PC2 define the fasting plasma glucose levels quantitative trait [PMID 18521185]. Higher fasting plasma glucose levels are a diagnostic marker for type 2 diabetes [PMID 18451265].

Genes (26): PC, MDH2, MDH1, PCK1, ENO2, ENO3, ENO1, PGAM1, PGAM2, BPGM, PGK2, PGK1, GAPDHS, GAPDH, TPI1, ALDOB, ALDOA, ALDOC, FBP2, FBP1, GPI, G6PC1, G6PC3, G6PC2, MDH1B, PGAM4
